Caption: TGF-β signaling pathway and its ligand traps.
Paper: Novel Therapeutic Advances in β-Thalassemia. Alexandros Makis, et al. Biology (Basel). 2021 Jun;10(6):546. PMC8235056, F2
Pathway figure: Novel Therapeutic Advances in Beta-Thalassemia
